# Picolinamide
KEGG compound C01950

[Properties]
Formula: C6H6N2O
Exact mass: 122.0480
Mol weight: 122.12

[Cross-references]
CAS: 1452-77-3
PubChem: 5053
ChEBI: 8200
PDB-CCD: WM1[PDBj]
J-GLOBAL: J27.993E
